Organism: Bos taurus
Type: enzyme
General function: Involved in zinc ion binding

Associated metabolites
Zinc

Protein: ZFAND2A protein (gene ZFAND2A, UniProt A4IFV6, BMDBP02439)